MNXR132452: reaction in the MetaNetX namespace

Reaction: Caldesmon-caltropin(Ca2+) complex + Myosin heavy chain = Caldesmon-caltropin(Ca2+)-HMM complex
Not balanced or not checked.

The same reaction in each source database:
- SABIO-RK 13908: Myosin heavy chain + Caldesmon-caltropin(Ca2+) complex = Caldesmon-caltropin(Ca2+)-HMM complex
